argininosuccinate synthase
EC 6.3.4.5
Class: Ligases > Forming carbon-nitrogen bonds > Other carbon-nitrogen ligases
Systematic name: L-citrulline:L-aspartate ligase (AMP-forming)
Also called: citrulline---aspartate ligase; argininosuccinate synthetase; arginine succinate synthetase; argininosuccinic acid synthetase; arginosuccinate synthetase

## Reaction
  ATP + L-citrulline + L-aspartate = AMP + diphosphate + 2-(Nomega-L-arginino)succinate

## Reactions in KEGG
  ATP + L-Citrulline + L-Aspartate <=> AMP + Diphosphate + N-(L-Arginino)succinate (R01954)

## Substrates
  ATP; L-citrulline; L-aspartate

## Products
  AMP; diphosphate; 2-(Nomega-L-arginino)succinate

## Pathways
  Arginine biosynthesis (map00220)
  Alanine, aspartate and glutamate metabolism (map00250)
  Metabolic pathways (map01100)
  Biosynthesis of secondary metabolites (map01110)

## Orthologs
  argininosuccinate synthase (argG, ASS1, K01940): human ASS1; budding yeast ARG1; Arabidopsis AT4G24830; E. coli argG

## History
  EC 6.3.4.5 created 1961

## References
  RATNER S. Urea synthesis and metabolism of arginine and citrulline. Adv Enzymol Relat Subj Biochem 15:319-87 (1954) PMID:13158183
  SCHUEGRAF A et al. Free energy changes of the argininosuccinate synthetase reaction and of the hydrolysis of the inner pyrophosphate bond of adenosine triphosphate. J Biol Chem 235:3597-602 (1960) PMID:13748745
